Type: synthetic organic, approved drug

Targets:
1. Kir3.2 [Kcnj6] (channel blocker, antagonist; pIC50 4.0; mouse; PMID 15150531)
2. Kir3.4 [Kcnj5] (channel blocker, antagonist; pIC50 3.5; mouse; PMID 15150531)
3. NET [SLC6A2] (inhibitor, inhibition, selective; pKi 7.9; human; PMID 19836247)
4. TRPM3 [TRPM3] (channel blocker; pIC50 5.8; human; PMID 28106668)

Ligand: maprotiline